Estradiol
Sparidae, Comparative Toxicogenomics Database, MeSH D004958

Estradiol binds to protein:
- ESR1, ESR2 (PMID 19913605)
